2-butenal
Bos taurus, Comparative Toxicogenomics Database, MeSH C012796

2-butenal results in decreased activity of protein:
- GSR (PMID 9175718)

Interactions in context:
- 2-butenal inhibits the reaction [Lipopolysaccharides affects the localization of RELA protein] (PMID 17320913)
